THEM4: innate immunity interactions
Curated in InnateDB. Organism: Homo sapiens.

- AKT1 interacts with THEM4 (physical association). anti tag coimmunoprecipitation, fibroblast, kidney, PMID 11598301; affinity chromatography technology, PMID 11598301; anti bait coimmunoprecipitation, PMID 22309289; anti tag coimmunoprecipitation, PMID 19541650; anti tag coimmunoprecipitation, PMID 24670654
- THEM4 interacts with POLR2F (transcriptional regulation; THEM4 dna). chromatin immunoprecipitation assay, lymphocyte, Burkitt lymphoma cell line, PMID 23994473